Potential signaling pathway between expression of bone morphogenetic protein receptor type II, HDL cholesterol, and vascular remodeling in pulmonary arterial hypertension
HDL Cholesterol as a Marker of Disease Severity and Prognosis in Patients with Pulmonary Arterial Hypertension. Kamil Jonas, et al. Int J Mol Sci. 2019 Jul;20(14):3514. PMC6678550, F1

Potential signaling pathway between expression of bone morphogenetic protein receptor type II, HDL cholesterol, and vascular remodeling in pulmonary arterial hypertension. Arrows represent stimulation, T-bars represent inhibitory effect. ABCA1—ATP-binding cassette transporter 1, BMPR2—bone morphogenetic protein receptor type II, IL—interleukin, miRNA—microRNA, PAH—pulmonary arterial hypertension, PASMCs—pulmonary artery smooth muscle cells, PPAR-γ—peroxisome proliferator-activated receptor gamma, TNFα—tumor necrosis factor alpha.

Text mining of the figure suggests these Homo sapiens genes: ABCA1, BMPR2, PAH
